CueR regulon
Shewanella piezotolerans WP3, RegPrecise 3

Biological process: Copper resistance
Effector: Copper ion, (Cu+)
Regulator family: MerR
Regulator locus tag: swp_3378
Regulog: CueR - Shewanellaceae
Regulator type: Transcription factor
Regulation mode: activator (repressor)
Size: 2 genes in 2 operons
Method: comparative genomics reconstruction; positions are relative to the first gene's start codon

Regulated operons:
Operon copA
  Site: ACTCTCCCCTTATGGGAGACA at -73 (score 6)
  copA (swp_3377): Copper-translocating P-type ATPase (EC 3.6.3.4)
Operon cueR
  Site: TGTCTCCCATAAGGGGAGAGT at -58 (score 6)
  cueR (swp_3378): Copper-responsive transcriptional regulator, MerR family
